iECO26_1355: Valine, Leucine, and Isoleucine Metabolism
Organism: Escherichia coli O26:H11 str. 11368
16 reactions and 15 genes.

1. Dihydroxy-acid dehydratase (2,3-dihydroxy-3-methylbutanoate) (DHAD1), EC 4.2.1.9
   (R)-2,3-Dihydroxy-3-methylbutanoate => 3-Methyl-2-oxobutanoate + H2O  (cytosol)
   Genes: ilvD [ECO26_4815]
   Rhea 24810, 24811; KEGG R04441; MetaNetX MNXR97358

2. 2-isopropylmalate synthase (IPPS), EC 2.3.3.13
   3-Methyl-2-oxobutanoate + Acetyl-CoA + H2O => 3-Carboxy-3-hydroxy-4-methylpentanoate + CoA + H+  (cytosol)
   Genes: leuA [ECO26_0077]
   Rhea 21527, 21525; KEGG R01213; MetaNetX MNXR100879

3. 2-isopropylmalate hydratase (IPPMIb), EC 4.2.1.33
   2-Isopropylmaleate + H2O <=> 3-Carboxy-3-hydroxy-4-methylpentanoate  (cytosol)
   Genes: leuD [ECO26_0074] and leuC [ECO26_0075]
   Rhea 16293, 16295; KEGG R03968; MetaNetX MNXR100826

4. Valine transaminase (VALTA), EC 2.6.1.42, 2.6.1.6
   2-Oxoglutarate + L-Valine <=> 3-Methyl-2-oxobutanoate + L-Glutamate  (cytosol)
   Genes: ilvE [ECO26_4816]
   Rhea 24813, 24816; KEGG R01214; MetaNetX MNXR96230

5. Valine-pyruvate aminotransferase (VPAMTr_copy1), EC 2.6.1.66
   3-Methyl-2-oxobutanoate + L-Alanine <=> Pyruvate + L-Valine  (cytosol)
   Genes: avtA [ECO26_5029]
   Rhea 22915, 22914; KEGG R01215; MetaNetX MNXR105217

6. 2-aceto-2-hydroxybutanoate synthase (ACHBS), EC 2.2.1.6
   2-Oxobutanoate + H+ + Pyruvate => (S)-2-Aceto-2-hydroxybutanoate + CO2  (cytosol)
   Genes: (ilvN [ECO26_4913] and ilvB [ECO26_4912]) or (ilvI [ECO26_0080] and ilvH [ECO26_0081])
   Rhea 27657, 27655; KEGG R08648; MetaNetX MNXR95260

7. Ketol-acid reductoisomerase (2-Acetolactate) (KARA2), EC 1.1.1.86
   (S)-2-Aceto-2-hydroxybutanoate + H+ + NADPH <=> (R)-2,3-Dihydroxy-3-methylpentanoate + NADP+  (cytosol)
   Genes: ilvC [ECO26_4812]
   Rhea 13496, 13494; MetaNetX MNXR100902

8. Dihydroxy-acid dehydratase (2,3-dihydroxy-3-methylpentanoate) (DHAD2), EC 4.2.1.9
   (R)-2,3-Dihydroxy-3-methylpentanoate => (S)-3-Methyl-2-oxopentanoate + H2O  (cytosol)
   Genes: ilvD [ECO26_4815]
   Rhea 27694, 27696; KEGG R05070; MetaNetX MNXR97359

9. Isoleucine transaminase (ILETA), EC 2.6.1.42
   2-Oxoglutarate + L-Isoleucine <=> (S)-3-Methyl-2-oxopentanoate + L-Glutamate  (cytosol)
   Genes: ilvE [ECO26_4816]
   Rhea 24803, 24802; KEGG R02199; MetaNetX MNXR96228

10. Leucine transaminase (irreversible) (LEUTAi), EC 2.6.1.42, 2.6.1.6, 2.6.1.67
   4-Methyl-2-oxopentanoate + L-Glutamate => 2-Oxoglutarate + L-Leucine  (cytosol)
   Genes: ilvE [ECO26_4816] or tyrB [ECO26_5170]
   Rhea 18323, 18324; KEGG R01090; MetaNetX MNXR96229

11. Acetolactate synthase (ACLS), EC 2.2.1.6
   H+ + 2 Pyruvate => (S)-2-Acetolactate + CO2  (cytosol)
   Genes: (ilvN [ECO26_4913] and ilvB [ECO26_4912]) or (ilvI [ECO26_0080] and ilvH [ECO26_0081])
   Rhea 25252, 25251; KEGG R00226; MetaNetX MNXR95271

12. Ketol-acid reductoisomerase (2,3-dihydroxy-3-methylbutanoate) (KARA1), EC 1.1.1.86, 1.1.1.383
   (R)-2,3-Dihydroxy-3-methylbutanoate + NADP+ <=> (S)-2-Acetolactate + H+ + NADPH  (cytosol)
   Genes: ilvC [ECO26_4812]
   Rhea 22070, 22068; KEGG R04439; MetaNetX MNXR97523

13. 3-isopropylmalate dehydrogenase (IPMD), EC 1.1.1.85
   3-Carboxy-2-hydroxy-4-methylpentanoate + NAD+ => 3-Carboxy-4-methyl-2-oxopentanoate + H+ + NADH  (cytosol)
   Genes: leuB [ECO26_0076]
   Rhea 10894, 10893; KEGG R04426; MetaNetX MNXR100878

14. 2-Oxo-4-methyl-3-carboxypentanoate decarboxylation (OMCDC), EC 1.1.1.85
   3-Carboxy-4-methyl-2-oxopentanoate + H+ => 4-Methyl-2-oxopentanoate + CO2  (cytosol)
   Genes: none (spontaneous)
   Rhea 25078, 25080; KEGG R01652; MetaNetX MNXR102180

15. 3-isopropylmalate dehydratase (IPPMIa), EC 4.2.1.33
   3-Carboxy-2-hydroxy-4-methylpentanoate <=> 2-Isopropylmaleate + H2O  (cytosol)
   Genes: leuD [ECO26_0074] and leuC [ECO26_0075]
   Rhea 10679, 10677; KEGG R04001; MetaNetX MNXR100827

16. L-threonine deaminase (THRD_L), EC 4.3.1.19
   L-Threonine => 2-Oxobutanoate + Ammonium  (cytosol)
   Genes: tdcB [ECO26_4222] or ilvA [ECO26_4814]
   Rhea 22108, 22111; KEGG R00996; MetaNetX MNXR104714

Genes: ilvN, ilvB, ilvI, ilvH, ilvD, leuB, leuD, leuC, ilvE, leuA, ilvC, tyrB, tdcB, ilvA, avtA